Curated chemical-gene interactions, Comparative Toxicogenomics Database
Organism: Rattus norvegicus

Interactions in context:
- the compound inhibits the reaction [Capsaicin results in increased secretion of CALCA protein] (PMID 19096234)
- the compound inhibits the reaction [Potassium Chloride results in increased secretion of CALCA protein] (PMID 19096234)

Compound: Nefopam (MeSH D009340)
